Reaction class: C1b-C4a:C5a+*-*+O4a:C8y-C8y
KEGG reaction class RC01678 (atom-type changes at the reaction centre, the different atoms and the matched atoms)

Substrate-product pairs:
* 3-Dimethylallyl-4-hydroxyphenylpyruvate / 3-Dimethylallyl-4-hydroxybenzaldehyde

Reactions:
* 3-Dimethylallyl-4-hydroxyphenylpyruvate <=> 3-Dimethylallyl-4-hydroxybenzaldehyde (R06762)

Pathways:
* Novobiocin biosynthesis (rn00401)
